Caption: The unfolded protein response (UPR) and its downstream transcriptional cascade. Following ER stress, the three main UPR branches activate their effector transcription factors (XBP1s, ATF4, and ATF6, collectively referred to as UPR-TFs), which regulate canonical target genes that restore homeostasis, including chaperones, ERAD components, autophagy-related proteins, and lipid synthesis regulators. Concurrently, these UPR-TFs also promote the transcription of genes encoding secondary transcription factors (TFs). Once translated and translocated to the nucleus, these secondary TFs trigger a second wave of transcriptional programs, controlling distinct gene sets involved not only in ER stress adaptation but also in broader physiological pathways and tissue-specific processes
Paper: Expanding the landscape of the unfolded protein response: The roles of secondary transcription factors in development and disease. Miguel Angel Jiménez-Beltrán, et al. Cell Stress Chaperones. 2026 Feb;31(1). PMC12804389, F1
Pathway figure: Unfolded protein response (UPR) and its downstream transcriptional cascade
